Compound: Quercetin 3,4',7-trissulfate
KEGG compound C03898

## Properties
Formula: C15H10O16S3
Exact mass: 541.9131
Mol weight: 542.43

## Reactions
Quercetin 3,4'-bissulfate + 3'-Phosphoadenylyl sulfate <=> Quercetin 3,4',7-trissulfate + Adenosine 3',5'-bisphosphate (R06809, EC 2.8.2.28)

## Pathways
Flavone and flavonol biosynthesis (map00944)

## Classification
Lipids > PK  Polyketides > PK12 Flavonoids > PK1211 Flavones and Flavonols
Phytochemical compounds > Flavonoids > Flavonoids > Flavonols

## Cross-references
PubChem: 6630
ChEBI: 28167
LIPIDMAPS: LMPK12112311
KNApSAcK: C00004963
NIKKAJI: J2.744.539J
